# LOA1 (Lysophosphatidic acid:oleoyl-CoA acyltransferase 1, Q06508), Saccharomyces cerevisiae S288c

Lipid metabolism enzyme curated in SwissLipids (SLP:000000079). Curated reactions: 1.

1. (9Z)-octadecenoyl-CoA + 1-hexadecanoyl-sn-glycero-3-phosphate => CoA + 1-hexadecanoyl-2-(9Z-octadecenoyl)-sn-glycero-3-phosphate (RHEA:33188)